Category: slc19
Organism: Homo sapiens
Source: Surfaceome, functional category of intercellular communication
Parent category: transporter

Members (3):
1. SLC19A1, SLC19A2, SLC19A3